Model depicting the role of the Sty1 pathway in the fission yeast stress response
Regulation of the fission yeast transcription factor Pap1 by oxidative stress: requirement for the nuclear export factor Crm1 (Exportin) and the stress-activated MAP kinase Sty1/Spc1. W. Mark Toone, et al. Genes Dev. 1998 May 15;12(10):1453-1463. PMC316839, F7

Model depicting the role of the Sty1 pathway in the fission yeast stress response. The Sty1 signaling pathway is involved in the response of cells to a variety of different stress conditions. The role of Sty1 is to regulate the activity of the two transcription factors Atf1 (; ) and Pap1 (this study), which in turn regulate the expression of a number of genes encoding products that mediate different stress responses. The physiological events controlled by each factor are indicated.

Possible Homo sapiens genes, matched automatically to the figure's text: ST6GALNAC1, REG3A, RP9, PDAP1, LPIN1, METTL9, ATF1, GDNF, TRR-TCT2-1, KMT2B, TXN2, HBA2, FGFR2, FAS, TAP1, LYPLA1, TPSAB1
